Class: enzyme

Ligands:
Endogenous: [this target] activating protein [ALOX5AP] (activator, activation, non-selective; human)
Approved drug: zileuton (inhibitor, inhibition, selective; pIC50 6.5; human; PMID 24508141)
Approved drug: zileuton (inhibitor, inhibition, selective; pIC50 5.8; human; PMID 30199704)
Approved drug: zileuton (inhibitor, inhibition, selective; pIC50 6.4; human; PMID 1848634)
2-TEDC (inhibitor, inhibition; pIC50 7.1; rat; PMID 2016727)
[this target] inhibitor 2m [PMID: 30199704] (inhibitor, inhibition; pIC50 6.1; human; PMID 30199704)
BW B70C (inhibitor, inhibition; pIC50 6.7; human; PMID 1793063)
CJ13610 (inhibitor, inhibition, selective; pIC50 7.2; human; PMID 15197110)
PF-04191834 (inhibitor, inhibition, selective; pIC50 6.6; human; PMID 20378715)
honokiol (inhibitor, inhibition; pIC50 5.4; human; PMID 19481465)

Rank order of potency: Protein kinase A-mediated phosphorylation (Human)

Target: 5-LOX
Family: Lipoxygenases
Genes: human ALOX5; mouse Alox5; rat Alox5